Organism: Halalkalibacterium halodurans (strain ATCC BAA-125 / DSM 18197 / FERM 7344 / JCM 9153 / C-125) (Bacillus halodurans)

Member: Cyclic dehypoxanthine futalosine synthase, gene mqnC (BH3143), UniProt Q9K864, EC 1.21.98.1
  dehypoxanthine futalosine + S-adenosyl-L-methionine = cyclic dehypoxanthinylfutalosinate + 5'-deoxyadenosine + L-methionine + H(+) [RHEA:33083] PMID:23763543
  Cofactors: [4Fe-4S] cluster
  Function: Radical SAM enzyme that catalyzes the cyclization of dehypoxanthine futalosine (DHFL) into cyclic dehypoxanthine futalosine (CDHFL), a step in the biosynthesis of menaquinone (MK, vitamin K2).
  Evidence for the pathway: by sequence model

Sub-pathway: menaquinol from 1,4-dihydroxy-2-naphthoate
Step 2 of 2: Demethylmenaquinone methyltransferase, gene menG (BH1649), UniProt Q9KCC4, EC 2.1.1.163
  a 2-demethylmenaquinol + S-adenosyl-L-methionine = a menaquinol + S-adenosyl-L-homocysteine + H(+) [RHEA:42640]
  Function: Methyltransferase required for the conversion of demethylmenaquinol (DMKH2) to menaquinol (MKH2).
  Evidence for the pathway: by sequence model

Pathway: menaquinone biosynthesis (quinol/quinone metabolism) in Halalkalibacterium halodurans (strain ATCC BAA-125 / DSM 18197 / FERM 7344 / JCM 9153 / C-125) (Bacillus halodurans).
